Phospholipid metabolism in Dictyoglomus turgidum (strain DSM 6724 / Z-1310)

Class: Lipid metabolism

Member: Phosphate acyltransferase, gene plsX (Dtur_1447), UniProt B8E0Y4, EC 2.3.1.274
  a fatty acyl-[ACP] + phosphate = an acyl phosphate + holo-[ACP] [RHEA:42292]
  Location: Cytoplasm
  Evidence for the pathway: by sequence model
